MTF2 (Homo sapiens): relations recorded in Comparative Toxicogenomics Database
Gene-to-gene relations here were derived automatically, often by joining two papers through a shared chemical. They need not mean that one gene acts on the other.

MTF2 has its expression controlled by NOG [PMID 27188386].
MTF2 has its state changed by ABCC1 [PMID 12018890, 23052202, 26598702]; AQP9 [PMID 15336539, 16968895, 19100828, 23563754, 25953102, 26598702]; CSF3 [PMID 22940758, 26598702]; SLC2A1 [PMID 17064664, 26598702].
MTF2 is affected by Arsenic [PMID 25304211]; Arsenic Trioxide [PMID 26598702]; CGP 52608 [PMID 28238834]; Resveratrol [PMID 23557933]; Selenium [PMID 19244175]; Vitamin E [PMID 19244175]; Zinc deficiency [PMID 18356318]; aflatoxin B1 [PMID 27153756]; amphotericin B [PMID 28534445]; aristolochic acid A [PMID 33212167]; benzo[a]pyrene [PMID 27901495]; benzo[a]pyrene diol epoxide I [PMID 19150397, 26238291]; bisphenol A [PMID 29275510]; deguelin [PMID 33512557]; dicrotophos [PMID 28302478]; dorsomorphin [PMID 27188386]; formaldehyde [PMID 20655997]; methylmercury chloride [PMID 28001369]; phenylmercury acetate [PMID 27188386]; progesterone [PMID 18070364]; temozolomide [PMID 31758290]; valproic acid [PMID 23179753, 24383497, 24935251, 26272509, 27188386, 28001369 and 1 more]; zinc dichloride [PMID 18947441].
MTF2 is in a complex with RORA.